Pathway: S-adenosylmethioninamine biosynthesis
Organism: Persephonella marina (strain DSM 14350 / EX-H1)

Class: Amine and polyamine biosynthesis

Sub-pathway: S-adenosylmethioninamine from S-adenosyl-L-methionine
Step 1 of 1: S-adenosylmethionine decarboxylase proenzyme, gene speH (PERMA_1668), UniProt C0QRY8, EC 4.1.1.50
  S-adenosyl-L-methionine + H(+) = S-adenosyl 3-(methylsulfanyl)propylamine + CO2 [RHEA:15981]
  Cofactors: pyruvate
  Evidence for the pathway: by sequence model
